The Small Polypeptide Toxin, IbsC (IbsC) Family (TC 1.C.134)
============================================================

Transporter Classification Database family. Class 1: Channels/Pores; subclass 1.C: Pore-Forming Toxins (Proteins and Peptides).

The Small Polypeptide Toxin, IbsC (IbsC) Family IbsC is a 19 aa highly hydrophobic peptide that forms pores in membranes and kills bacterial cells (Nonin-Lecomte et al. 2021).